RHEA:81615: L-isoleucine + glyoxylate = (S)-3-methyl-2-oxopentanoate + glycine

Left side:
- L-isoleucine [L-isoleucine zwitterion]: CHEBI:58045; formula C6H13NO2, charge 0; SMILES CC[C@H](C)[C@H]([NH3+])C(=O)[O-]
- glyoxylate: CHEBI:36655; formula C2HO3, charge -1; SMILES O=CC(=O)[O-]
Right side:
- (S)-3-methyl-2-oxopentanoate [(S)-3-methyl-2-oxovalerate]: CHEBI:35146; formula C6H9O3, charge -1; SMILES CC[C@H](C)C(=O)C(=O)[O-]
- glycine [glycine zwitterion]: CHEBI:57305; formula C2H5NO2, charge 0; SMILES [NH3+]CC(=O)[O-]
Reaction SMILES (left to right): CC[C@H](C)[C@H]([NH3+])C(=O)[O-].[H]C(=O)C(=O)[O-]>>CC[C@H](C)C(=O)C(=O)[O-].[NH3+]CC(=O)[O-]
Status: approved, chemically balanced.
Specific form of: an L-alpha-amino acid + glyoxylate = a 2-oxocarboxylate + glycine (RHEA:81619)

Literature: PMID:38593075
